MNXR167727: reaction in the MetaNetX namespace

Reaction: a 1-O-alkyl-sn-glycerol (MNXM728899) + phosphate (MNXM9) = a 1-O-alkyl-sn-glycero-3-phosphate (MNXM730104) + H2O (WATER)
Not balanced or not checked.
Compounds:
- a 1-O-alkyl-sn-glycerol (MNXM728899; chebi:15850), C3H7O3*, charge 0, SMILES [*]OC[C@@H](O)CO
- phosphate (MNXM9; chebi:43474), HO4P, charge -2, SMILES [H]OP(=O)([O-])[O-]
- a 1-O-alkyl-sn-glycero-3-phosphate (MNXM730104; chebi:58014), C3H6O6P*, charge -2, SMILES [*]OC[C@@H](O)COP(=O)([O-])[O-]
- H2O (WATER; mnx:WATER), H2O, charge 0, SMILES [H]O[H]

The same reaction in each source database:
- Rhea 39915: a 1-O-alkyl-sn-glycero-3-phosphate + H2O = a 1-O-alkyl-sn-glycerol + phosphate
